RIB3 (SGD:S000002895)
GO-CAM causal activity model. Organism: Saccharomyces cerevisiae S288C.

Annotated activities:
- RIB3 has 3,4-dihydroxy-2-butanone-4-phosphate synthase activity [mutant phenotype: PMID 7559556]
- RIB3 acts in aerobic respiration [mutant phenotype: PMID 12595523]
- RIB3 acts in riboflavin biosynthetic process [mutant phenotype: PMID 5366000]
Other statements:
- RIB3 (located in cytosol) [direct assay: PMID 12595523]
- RIB3 (located in mitochondrial intermembrane space) [direct assay: PMID 12595523]